Candidate Homo sapiens genes, from OCR of the figure and alias matching: PC, SLC2A1, MTOR, SLC1A5, GLS, SLC7A11, IDH1, IDH2, GATA3, KEAP1
Candidate Mus musculus genes, from OCR of the figure and alias matching: pc, Slc2a1, Mtor, Slc1a5, Gls, Slc7a11, Idh1, Idh2, Gata3, Tme, Keap1

Caption: Diverse factors affect the sensitivity of tumors to GLS inhibitors, and specific oncogenotypes and metabolic stresses (shown in orange) can lock cancer cells into a GLS-dependent state. High activity of the NRF2-antioxidant response pathway has emerged as a conserved biomarker for tumor GLS dependence and can occur through genetic activation of the pathway (for example by loss-of-function mutations in KEAP1) or through factors that impose sustained oxidative stress, such as IDH1/2 mutations that lead to neomorphic 2-hydroxyglutarate-producing enzymes. Expression of GLS is regulated by c-Myc and c-Jun, and high levels of these transcription factors also favor cellular dependence on GLS. The nutrient environment also influences sensitivity to GLS inhibitors, and excessive levels of extracellular cystine can drive glutamine addiction and GLS dependence by forcing glutamate efflux through the cystine/glutamate antiporter xCT/SLC7A11. Other factors promote resistance to GLS inhibitors (shown in blue). These factors include compensatory metabolic pathways such as pyruvate carboxylation, fatty acid oxidation, and glutamine hydrolysis catalyzed by GLS2. mTORC1 can enhance metabolic flexibility by regulating a shift to glucose metabolism, and mTORC1 inhibitors synergize with GLS inhibitors.Abbreviations: α-KG, α-ketoglutarate; CPT1, carnitine palmitoyltransferase I; GCL, glutamate-cysteine ligase; GLS, glutaminase; GPNA, L-γ-glutamyl-p-nitroanilide; IDH, isocitrate dehydrogenase; KEAP1, Kelch-like ECH-associated protein 1; mTOR, mechanistic target of rapamycin; NRF2, nuclear factor erythroid 2-related factor 2; OAA, oxaloacetate; PC, pyruvate carboxylase; ROS, reactive oxygen species; TME, tumor microenvironment.
Paper: Enhancing the efficacy of glutamine metabolism inhibitors in cancer therapy. Wen-Hsuan Yang, et al. Trends Cancer. ;7(8):790-804. PMC9064286, F3
Pathway figure: Determinants of tumor sensitivity to GLS inhibitors
